Schematic summarizing the potential pathogenic mechanism underlying CHO-mediated inhibition of insulin secretion
A microRNA-24-to-secretagogin regulatory pathway mediates cholesterol-induced inhibition of insulin secretion. Jing Yang, et al. Int J Mol Med. 2019 Aug;44(2):608-616. PMC6605698, F6

Schematic summarizing the potential pathogenic mechanism underlying CHO-mediated inhibition of insulin secretion. Intracellular CHO accumulation induces miR-24 expression in MIN6 cells and then decreases the expression of Sp1. The levels of Scgn and its downstream insulin granule trafficking-related proteins are decreased and insulin secretion is subsequently decreased. CHO, cholesterol; ↑, induction; ↓, inhibition. SCGN, secretagogin; p-FAK, phosphorylated-focal adhesion kinase; miR, microRNA; LDL-R, low-density lipoprotein receptor.

Text mining of the figure suggests these Homo sapiens genes: SCGN, PTK2, SP1
